RHEA:41320: 1-O-(9Z)-octadecenoyl-2-O-acetyl-sn-glycero-3-phosphocholine + H2O = 2-acetyl-sn-glycero-3-phosphocholine + (9Z)-octadecenoate + H(+)

Left side:
- 1-O-(9Z)-octadecenoyl-2-O-acetyl-sn-glycero-3-phosphocholine [1-oleoyl-2-acetyl-sn-glycero-3-phosphocholine]: CHEBI:78044; formula C28H54NO8P, charge 0; SMILES CCCCCCCC/C=C\CCCCCCCC(=O)OC[C@H](COP(=O)([O-])OCC[N+](C)(C)C)OC(C)=O
- H2O [water]: CHEBI:15377; formula H2O, charge 0; SMILES O
Right side:
- 2-acetyl-sn-glycero-3-phosphocholine: CHEBI:78045; formula C10H22NO7P, charge 0; SMILES CC(=O)O[C@H](CO)COP(=O)([O-])OCC[N+](C)(C)C
- (9Z)-octadecenoate [oleate]: CHEBI:30823; formula C18H33O2, charge -1; SMILES CCCCCCCC/C=C\CCCCCCCC(=O)[O-]
- H(+) [hydron]: CHEBI:15378; formula H, charge 1; SMILES [H+]
Reaction SMILES (left to right): CCCCCCCC/C=C\CCCCCCCC(=O)OC[C@H](COP(=O)([O-])OCC[N+](C)(C)C)OC(C)=O.[H]O[H]>>CC(=O)O[C@H](CO)COP(=O)([O-])OCC[N+](C)(C)C.CCCCCCCC/C=C\CCCCCCCC(=O)[O-].[H+]
Status: approved, chemically balanced.
Specific form of: a 1,2-diacyl-sn-glycero-3-phosphocholine + H2O = a 2-acyl-sn-glycero-3-phosphocholine + a fatty acid + H(+) (RHEA:18689)

Enzymes curated in Swiss-Prot (3 proteins, 3 organisms):
- Rattus norvegicus (Rat): Aspg, 60 kDa lysophospholipase (O88202; physiological direction left-to-right; experimental; PMID:8119970)
- Homo sapiens (Human): ASPG, 60 kDa lysophospholipase (Q86U10; physiological direction left-to-right; by similarity)
- Mus musculus (Mouse): Aspg, 60 kDa lysophospholipase (A0JNU3; physiological direction left-to-right; by similarity)

Literature: PMID:8119970
